Escherichia coli str. B substr. BL21(DE3) (BioModels MODEL2408040002): Porphyrin and chlorophyll metabolism
Organism: Escherichia coli
21 reactions and 21 genes.
The model assigns no subsystems; reactions are grouped by the KEGG pathway of their KEGG reaction, so a group may be only a fragment of its pathway.

1. Ferrochelatase (FCLT), EC 4.99.1.1
   Fe2+ + Protoporphyrin => 2 H+ + Protoheme  (cytosol)
   Genes: yfeX or hemH or efeB
   Rhea 22584, 22585; KEGG R00310; MetaNetX MNXR99471

2. Heme O synthase (HEMEOS), EC 2.5.1.-
   Farnesyl diphosphate + H2O + Protoheme => Heme O + Diphosphate  (cytosol)
   Genes: cyoE
   Rhea 28070, 28071; KEGG R07411; MetaNetX MNXR100596

3. Adenosyl cobinamide kinase (ADOCBIK), EC 2.7.1.156
   Adenosyl cobinamide + ATP => Adenosyl cobinamide phosphate + ADP + H+  (cytosol)
   Genes: cobU
   KEGG R05221; MetaNetX MNXR95465

4. Adenosyl cobinamide phosphate guanyltransferase (ACBIPGT), EC 2.7.7.62
   Adenosyl cobinamide phosphate + GTP + H+ => Adenosine-GDP-cobinamide + Diphosphate  (cytosol)
   Genes: cobU
   Rhea 22712, 22713; KEGG R05222; MetaNetX MNXR95216

5. Adenosylcobalamin 5'-phosphate synthase (ADOCBLS), EC 2.7.8.26
   Adenosine-GDP-cobinamide + N1-(alpha-D-ribosyl)-5,6-dimethylbenzimidazole => Adenosylcobalamin + GMP + H+  (cytosol)
   Genes: cobS
   KEGG R05223; MetaNetX MNXR95469

6. Cob(I)alamin adenosyltransferase (CBLAT), EC 2.5.1.17
   ATP + Cob(I)alamin + H+ <=> Adenosylcobalamin + Inorganic triphosphate  (cytosol)
   Genes: btuR
   KEGG R01492; MetaNetX MNXR96476

7. Ferroxidase (FEROpp), EC 1.16.3.1
   4 Fe2+ + 4 H+ + O2 => 4 Fe3+ + 2 H2O  (periplasm)
   Genes: cueO or bfr
   Rhea 11148, 11149; KEGG R00078; MetaNetX MNXR99561

8. Nicotinate-nucleotide dimethylbenzimidazole phosphoribosyltransferase (NNDMBRT), EC 2.4.2.21
   5,6-Dimethylbenzimidazole + Nicotinate D-ribonucleotide => N1-(5-Phospho-alpha-D-ribosyl)-5,6-dimethylbenzimidazole + H+ + Nicotinate  (cytosol)
   Genes: cobT
   Rhea 11196, 11197; KEGG R04148; MetaNetX MNXR101979

9. Alpha-ribazole 5-phosphate phosphatase (RZ5PP), EC 3.1.3.73
   N1-(5-Phospho-alpha-D-ribosyl)-5,6-dimethylbenzimidazole + H2O => Phosphate + N1-(alpha-D-ribosyl)-5,6-dimethylbenzimidazole  (cytosol)
   Genes: cobC
   Rhea 24456, 24457; KEGG R04594; MetaNetX MNXR104116

10. Sirohydrochlorin dehydrogenase (NAD) (SHCHD2), EC 1.3.1.76
   Dihydrosirohydrochlorin + NAD+ => H+ + NADH + Sirohydrochlorin  (cytosol)
   Genes: cysG
   Rhea 15613, 15614; KEGG R03947; MetaNetX MNXR104373

11. Sirohydrochlorin ferrochelatase (SHCHF), EC 4.99.1.4
   Fe2+ + Sirohydrochlorin => 3 H+ + Siroheme  (cytosol)
   Genes: cysG
   Rhea 24360, 24361; KEGG R02864; MetaNetX MNXR104375

12. Coproporphyrinogen oxidase (O2 required) (CPPPGO), EC 1.3.3.3
   Coproporphyrinogen III + 2 H+ + O2 => 2 CO2 + 2 H2O + Protoporphyrinogen IX  (cytosol)
   Genes: hemF
   Rhea 18257, 18258; KEGG R03220; MetaNetX MNXR96880

13. Uroporphyrinogen-III synthase (UPP3S), EC 4.2.1.75
   Hydroxymethylbilane => H2O + Uroporphyrinogen III  (cytosol)
   Genes: hemD
   Rhea 18965, 18966; KEGG R03165; MetaNetX MNXR105139

14. Uroporphyrinogen decarboxylase (uroporphyrinogen III) (UPPDC1), EC 4.1.1.37
   4 H+ + Uroporphyrinogen III => 4 CO2 + Coproporphyrinogen III  (cytosol)
   Genes: hemE
   Rhea 19865, 19866; KEGG R03197; MetaNetX MNXR105140

15. Oxygen Independent coproporphyrinogen-III oxidase (CPPPGO2), EC 1.3.98.3, 1.3.99.22
   2 S-Adenosyl-L-methionine + Coproporphyrinogen III => 2 CO2 + 2 5'-Deoxyadenosine + 2 L-Methionine + Protoporphyrinogen IX  (cytosol)
   Genes: hemN
   Rhea 15425, 15426; KEGG R06895; MetaNetX MNXR96881

16. Uroporphyrinogen methyltransferase (UPP3MT), EC 2.1.1.107
   2 S-Adenosyl-L-methionine + Uroporphyrinogen III => 2 S-Adenosyl-L-homocysteine + Dihydrosirohydrochlorin + H+  (cytosol)
   Genes: cysG
   Rhea 32459, 32460; KEGG R03194; MetaNetX MNXR105137

17. Glutamyl-tRNA synthetase (GLUTRS), EC 6.1.1.-, 6.1.1.17, 6.1.1.24
   ATP + L-Glutamate + TRNA (Glu) => AMP + L-Glutamyl-tRNA(Glu) + Diphosphate  (cytosol)
   Genes: gltX
   KEGG R05578; MetaNetX MNXR100295

18. Glutamyl-tRNA reductase (GLUTRR), EC 1.2.1.70
   L-Glutamyl-tRNA(Glu) + H+ + NADPH => L-Glutamate 1-semialdehyde + NADP+ + TRNA (Glu)  (cytosol)
   Genes: hemA
   KEGG R04109; MetaNetX MNXR100294

19. Glutamate-1-semialdehyde aminotransferase (G1SAT), EC 5.4.3.8
   L-Glutamate 1-semialdehyde <=> 5-Amino-4-oxopentanoate  (cytosol)
   Genes: hemL
   Rhea 14265, 14266; KEGG R02272; MetaNetX MNXR99850

20. Porphobilinogen synthase (PPBNGS), EC 4.2.1.24
   2 5-Amino-4-oxopentanoate => 2 H2O + H+ + Porphobilinogen  (cytosol)
   Genes: hemB
   Rhea 24064, 24065; KEGG R00036; MetaNetX MNXR103095

21. Hydroxymethylbilane synthase (HMBS), EC 2.5.1.61, 4.3.1.8
   H2O + 4 Porphobilinogen => Hydroxymethylbilane + 4 Ammonium  (cytosol)
   Genes: hemC
   Rhea 13185, 13186; KEGG R00084; MetaNetX MNXR100658

Genes: cysG, hemF, hemD, hemE, gltX, hemA, cyoE, hemL, cobC, yfeX, hemH, efeB, cobU, cobS, hemB, cueO, bfr, btuR, hemC, cobT, hemN